# Kcnq2 (potassium voltage-gated channel subfamily Q member 2)

Organism: Rattus norvegicus
Source: PhosphoSitePlus regulatory sites

Modified sites with a known effect (3):
- T217 phosphorylation: RMDRRGGtWKLLGSV | domain Ion_trans; TM | function: activity, induced | note: Mutants showed reduced currents induced by acetylcholine. | PMID 12754513
- S534 phosphorylation: CVMRFLVsKRKFKES | domain KCNQ_channel | function: activity, induced | note: Mutants showed reduced currents induced by acetylcholine. | PMID 12754513
- S541 phosphorylation: SKRKFKEsLRPYDVM | domain KCNQ_channel | function: activity, induced; molecular association, regulation | protein binding: Calmodulin (disrupted) | note: reduces the affinity with PIP2; Mutants showed reduced currents induced by acetylcholine. | PMID 12754513; 22643219

Protein type: Channel, potassium; Membrane protein, integral; Membrane protein, multi-pass
UniProt: O88943
